Mechanistic overview of T-helper cell responses and the inhibitory impact of Beta-glucans during M
Cell-mediated immune responses of beta-glucan on the pathogenesis of chronic tuberculosis infection. Shreya Chakraborty, et al. Front Immunol. 2026 Apr 29;17(NA). PMC13167548, F3

Mechanistic overview of T-helper cell responses and the inhibitory impact of β-glucans during M. tuberculosis infection. While dendritic cells typically present TB antigens to Naive T-cells (Th0) via MHC-II and costimulatory signals (CD80/86) to drive protective Th1 differentiation and macrophage activation, the presence of β-glucans disrupts this pathway. β-glucans inhibit antigen presentation and co-stimulation, skewing the immune response toward non-Th1 pathways. This interference results in reduced Th1 effector functions and impaired macrophage activation, hindering pathogen clearance
